Possible Homo sapiens genes, matched automatically to the figure's text: LBP, TLR4, CD14, MYD88, TOLLIP, IRAK2, IRAK4, TAB2, TRAF6, ECSIT

Caption: Diagram of LPS-induced TLR4 signaling. LPS, the breakdown bacterial component, binds to LBP, and then is released from the LPS-LBP complex, and is presented to CD14 and TLR4 on APCs, leading to the activation of TLR4. With the assistance of MD-2, an important component of activated TLR4, termed Toll/IL-1 receptor (TIR) homologous domain, binds to the C-terminus of cytoplasmic adaptor proteins MyD88, while the death domain (DD) at the N-terminus of MyD88 interacts with intercellular enzyme IL-1 receptor-associated kinase (IRAK), eventually resulting in the phosphorylation of IRAK and the activation of TNF-α receptor-associated factor 6 (TRAF-6). The phosphorylated IRAK binds to the activated TRAF, and the complex activates TGF-β-activated Kinase-1(TAK1), triggering the activation of inhibitor of κ polypeptide gene enhancer in B-cells (IκB) kinase, eventually activating the NF-κB signaling pathway. The NF-κB signaling pathway upregulates the expression levels of the target gene. The activated NF-κB signaling initiates the expression of target genes, leading to the damage of target organs. TLR4 = Toll-like Receptor-4; LBP = lipopolysaccharide-binding Protein; TIR = Toll-Interleukin-1-Receptor; TIRAP = Toll-Interleukin-1-Receptor Domain-containing Adapter Protein; MyD88 = Myeloid Differentiation Primary Response Protein-88; IRAK = Interleukin-1 Receptor-associated Kinase; IRAKM = Interleukin-1 Receptor-associated Kinase-M; TollIP = Toll-Interacting Protein; TRAF6 = Tumor Necrosis Factor Receptor-associated Factor-6; UbC13 = Ubiquitin-conjugating Enzyme-13; UEV1A = Ubiquitin-conjugating Enzyme E2-Variant-1; ECSIT = Evolutionarily Conserved Signaling Intermediate in Toll Pathways; TAK1 = TGF-β-activated Kinase-1; TAB1 = TAK1-binding Protein-1; TAB2 = TAK1-binding Protein-2; IKKs = Inhibitor of κ Light Polypeptide Gene Enhancer in B-Cells Kinase.
Paper: Role of Toll-Like Receptor Signaling in the Pathogenesis of Graft-versus-Host Diseases. Sanfang Tu, et al. Int J Mol Sci. 2016 Aug;17(8):1288. PMC5000685, F2
Pathway figure: Diagram of LPS-induced TLR4 signaling
